# tetratricopeptide repeat protein 39
KEGG ortholog K24943
Symbol: TTC39

Functional classification:
- KEGG Orthology (KO) > Brite Hierarchies > Protein families: signaling and cellular processes > Domain-containing proteins not elsewhere classified
- Domain-containing proteins not elsewhere classified > Other domain-containing proteins > Tetratricopeptide repeat-containing proteins

Genes in model organisms:
- Homo sapiens (human): TTC39C, TTC39B, TTC39A
- Mus musculus (house mouse): Ttc39a, Ttc39d, Ttc39b, Ttc39c
- Caenorhabditis elegans (nematode): ttc-39B
- Rattus norvegicus (rat): Ttc39b, Ttc39a, Ttc39d, Ttc39c
- Danio rerio (zebrafish): ttc39a, ttc39c, zgc:158403, ttc39b

References:
- Kuang WW et al. Differential screening and suppression subtractive hybridization identified genes differentially expressed in an estrogen receptor-positive breast carcinoma cell line. Nucleic Acids Res 26:1116-23 (1998) PMID:9461476
- Rodriguez S et al. Lipids, obesity and gallbladder disease in women: insights from genetic studies using the cardiovascular gene-centric 50K SNP array. Eur J Hum Genet 24:106-12 (2016) doi:10.1038/ejhg.2015.63
